Tetrahydrofolate interconversion in Burkholderia pseudomallei (strain 1710b)

Class: One-carbon metabolism

Member: Bifunctional protein FolD, gene folD (BURPS1710b_2749), UniProt Q3JQL8, EC 1.5.1.5, 3.5.4.9
  (6R)-5,10-methylene-5,6,7,8-tetrahydrofolate + NADP(+) = (6R)-5,10-methenyltetrahydrofolate + NADPH [RHEA:22812]
  (6R)-5,10-methenyltetrahydrofolate + H2O = (6R)-10-formyltetrahydrofolate + H(+) [RHEA:23700]
  Function: Catalyzes the oxidation of 5,10-methylenetetrahydrofolate to 5,10-methenyltetrahydrofolate and then the hydrolysis of 5,10-methenyltetrahydrofolate to 10-formyltetrahydrofolate.
  Evidence for the pathway: by sequence model
Member: Serine hydroxymethyltransferase 1, gene glyA1 (BURPS1710b_3250), UniProt Q3JP81, EC 2.1.2.1
  (6R)-5,10-methylene-5,6,7,8-tetrahydrofolate + glycine + H2O = (6S)-5,6,7,8-tetrahydrofolate + L-serine [RHEA:15481]
  Cofactors: pyridoxal 5'-phosphate
  Location: Cytoplasm
  Function: Catalyzes the reversible interconversion of serine and glycine with tetrahydrofolate (THF) serving as the one-carbon carrier. This reaction serves as the major source of one-carbon groups required for the biosynthesis of purines, thymidylate, methionine, and other important biomolecules. Also exhibits THF-independent aldolase activity toward beta-hydroxyamino acids, producing glycine and aldehydes, via a retro-aldol mechanism.
  Evidence for the pathway: by sequence model
Member: Serine hydroxymethyltransferase 2, gene glyA2 (BURPS1710b_A2106), UniProt Q3JGP5, EC 2.1.2.1
  (6R)-5,10-methylene-5,6,7,8-tetrahydrofolate + glycine + H2O = (6S)-5,6,7,8-tetrahydrofolate + L-serine [RHEA:15481]
  Cofactors: pyridoxal 5'-phosphate
  Location: Cytoplasm
  Evidence for the pathway: by sequence model
